MNXR99359: Beta oxidation of long chain fatty acid

Reaction: 2 NADH + eicosanoyl-CoA + 2 acetyl-CoA + 2 H(+) + 2 H2O2 = tetracosanoyl-CoA + 2 CoA + 2 O2 + 2 NAD(+) + 2 H2O
Mass and charge balanced.
Compounds:
- NADH (MNXM10; chebi:57945), C21H27N7O14P2, charge -2, SMILES NC(=O)C1=CN([C@@H]2O[C@H](COP(=O)([O-])OP(=O)([O-])OC[C@H]3O[C@@H](N4C=NC5=C4N=CN=C5N)[C@H](O)[C@@H]3O)[C@@H](O)[C@H]2O)C=CC1
- eicosanoyl-CoA (MNXM1103962; chebi:57380), C41H70N7O17P3S, charge -4, SMILES CCCCCCCCCCCCCCCCCCCC(=O)SCCNC(=O)CCNC(=O)[C@H](O)C(C)(C)COP(=O)([O-])OP(=O)([O-])OC[C@H]1O[C@@H](N2C=NC3=C2N=CN=C3N)[C@H](O)[C@@H]1OP(=O)([O-])[O-]
- acetyl-CoA (MNXM1104266; chebi:57288), C23H34N7O17P3S, charge -4, SMILES CC(=O)SCCNC(=O)CCNC(=O)[C@H](O)C(C)(C)COP(=O)([O-])OP(=O)([O-])OC[C@H]1O[C@@H](N2C=NC3=C2N=CN=C3N)[C@H](O)[C@@H]1OP(=O)([O-])[O-]
- H(+) (MNXM1; mnx:PROTON), H, charge 1, SMILES [H+]
- H2O2 (MNXM732620; chebi:16240), H2O2, charge 0, SMILES [H]OO[H]
- tetracosanoyl-CoA (MNXM1104012; chebi:65052), C45H78N7O17P3S, charge -4, SMILES CCCCCCCCCCCCCCCCCCCCCCCC(=O)SCCNC(=O)CCNC(=O)[C@H](O)C(C)(C)COP(=O)([O-])OP(=O)([O-])OC[C@H]1O[C@@H](N2C=NC3=C2N=CN=C3N)[C@H](O)[C@@H]1OP(=O)([O-])[O-]
- CoA (MNXM727276; chebi:57287), C21H32N7O16P3S, charge -4, SMILES CC(C)(COP(=O)([O-])OP(=O)([O-])OC[C@H]1O[C@@H](N2C=NC3=C2N=CN=C3N)[C@H](O)[C@@H]1OP(=O)([O-])[O-])[C@@H](O)C(=O)NCCC(=O)NCCS
- O2 (MNXM735438; chebi:15379), O2, charge 0, SMILES O=O
- NAD(+) (MNXM8; chebi:57540), C21H26N7O14P2, charge -1, SMILES NC(=O)C1=CC=C[N+]([C@@H]2O[C@H](COP(=O)([O-])OP(=O)([O-])OC[C@H]3O[C@@H](N4C=NC5=C4N=CN=C5N)[C@H](O)[C@@H]3O)[C@@H](O)[C@H]2O)=C1
- H2O (WATER; mnx:WATER), H2O, charge 0, SMILES [H]O[H]

The same reaction in each source database:
- BiGG FAOXC240200x (Beta oxidation of long chain fatty acid): 2 Acetyl-CoA + 2 Hydrogen peroxide + 2 H+ + 2 Nicotinamide adenine dinucleotide - reduced + Arachidyl coenzyme A = 2 Coenzyme A + 2 H2O H2O + 2 Nicotinamide adenine dinucleotide + 2 O2 O2 + Lignocericyl coenzyme A
- BiGG FAOXC240200x_1 (Beta Oxidation of Long Chain Fatty Acid): 2 Acetyl-CoA + 2 Hydrogen peroxide + 2 H+ + 2 Nicotinamide adenine dinucleotide - reduced + Arachidyl coenzyme A = 2 Coenzyme A + 2 H2O H2O + 2 Nicotinamide adenine dinucleotide + 2 O2 O2 + Tetracosanoyl CoA   n C240CoA  C45H78N7O17P3S
- VMH FAOXC240200x: 2 Nicotinamide adenine dinucleotide + 2 Coenzyme A + tetracosanoyl-CoA  (n-C24:0CoA) + 2 O2 + 2 Water => 2 h + 2 Nicotinamide adenine dinucleotide - reduced + 2 Acetyl-CoA + 2 Hydrogen peroxide + arachidyl coenzyme A
